Caption: Functional analysis of the metabolomic network of cerebrospinal fluid from multiple system atrophy patients using the ingenuity pathway analysis (IPA) program. Non-predicted metabolomic network (A) and predicted metabolomic network (B). Red and green areas indicate upregulated and downregulated metabolites, respectively. Orange and blue areas indicate activation and suppression by IPA prediction, respectively. Prediction legends are provided from IPA (http://www.ingenuity.com, accessed on 16 January 2022).
Paper: Cerebrospinal Fluid Metabolome in Parkinson’s Disease and Multiple System Atrophy. Do Hyeon Kwon, et al. Int J Mol Sci. 2022 Feb;23(3):1879. PMC8836409, F2
Pathway figure: Cerebrospinal Fluid Metabolome in Parkinson’s Disease and Multiple System Atrophy
